A compound

Properties:
- Sequence: GVNLQEFLNV TSVHLFKERW DTNKVDHHTD KYENNKLIVR RGQSFYVQID FSRPYDPRRD LFRVEYVIGR YPQENKGTYI PVPIVSELQS GKWGAKIVMR EDRSVRLSIQ SSPKCIVGKF RMYVAVWTPY GVLRTSRNPE TDTYILFNPW CEDDAVYLDN EKEREEYVLN DIGVIFYGEV NDIKTRSWSY GQFEDGILDT CLYVMDRAQM DLSGRGNPIK VSRVGSAMVN AKDDEGVLVG SWDNIYAYGV PPSAWTGSVD ILLEYRSSEN PVRYGQCWVF AGVFNTFLRC LGIPARIVTN YFSAHDNDAN LQMDIFLEED GNVNSKLTKD SVWNYHCWNE AWMTRPDLPV GFGGWQAVDS TPQENSDGMY RCGPASVQAI KHGHVCFQFD APFVFAEVNS DLIYITAKKD GTHVVENVDA THIGKLIVTK QIGGDGMMDI TDTYKFQEGQ EEERLALETA LMYGAKKPLN TEGVMKSRSN VDMDFEVENA VLGKDFKLSI TFRNNSHNRY TITAYLSANI TFYTGVPKAE FKKETFDVTL EPLSFKKEAV LIQAGEYMGQ LLEQASLHFF VTARINETRD VLAKQKSTVL TIPEIIIKVR GTQVVGSDMT VTVEFTNPLK ETLRNVWVHL DGPGVTRPMK KMFREIRPNS TVQWEEVCRP WVSGHRKLIA SMSSDSLRHV YGELDVQIQR RPSM
- Type: Peptide
- Organism: Homo sapiens

Pathways:
- Complement and coagulation cascades (map04610)

Networks:
- Coagulation cascade (nt06514)

This compound is Coagulation factor XIIIa.
KEGG compound C22546

Cross-references:
- PubChem: 497619905
